Organism: Plasmodium falciparum 3D7
Source: Malaria Parasite Metabolic Pathways (MPMP)

Roles in the map and the genes that fill them:
- PF3D7_0501100: co-chaperone j domain protein jdp
- PF3D7_0801000: Plasmodium exported protein PHISTc
- PF3D7_1401100: DnaJ protein, putative
- PF3D7_1407800: plasmepsin IV
- PF3D7_0831700: PfHsp70-x
- PF3D7_1116800
- PF3D7_1408100: plasmepsin III histo-aspartic protease
- PF3D7_0402400: Plasmodium exported protein, unknown function gametocyte exported protein 18
- PF3D7_1016300: glycophorin binding protein
- PF3D7_1201000: Plasmodium exported protein (PHISTb), unknown function
- PF3D7_0401800: Plasmodium exported protein (PHISTb), unknown function
- PF3D7_0721100: conserved Plasmodium protein, unknown function
- PF3D7_1001400: exported lipase 1
- PF3D7_1252100: rhoptry neck protein 3
- PF3D7_1012200: rhoptry associated adhesin
- PF3D7_1105800
- PF3D7_0302500
- PF3D7_1015200: cysteine--tRNA ligase, putative
- PF3D7_1116000
- PF3D7_0930300: merozoite surface protein 1
- PF3D7_0207600: serine repeat antigen 5
- PF3D7_1232100: 60 kDa chaperonin
- PF3D7_0827900: protein disulfide isomerase
- PF3D7_0917900: PfHsp70-2
- PF3D7_0929400: high molecular weight rhoptry protein 2
- PF3D7_1471100: exported protein 2
- PF3D7_1222300: endoplasmin, putative
- PF3D7_0905400
- PF3D7_1129100: parasitophorous vacuolar protein 1
- PF3D7_1454400: aminopeptidase P
- PF3D7_0811200: ER membrane protein complex subunit 1, putative
- PF3D7_0220000: liver stage antigen 3
- PF3D7_0823800: DnaJ protein, putative
- PF3D7_1037300: ADP, ATP carrier protein 1, aac1
- PF3D7_1459400: conserved Plasmodium protein, unknown function
- PF3D7_1311800: M1-family alanyl aminopeptidase

This is the pathway Parasite proteins co-exported with Hsp70x

Category: Physiology > Protein Export
